plant VAMP family protein
KEGG ortholog K28681
Symbol: PVA, VAP27

[Genes in model organisms]
  Arabidopsis thaliana (thale cress): VAP27-2, AT1G51270, AT2G23830, PVA12, VAP27-1, AT4G00170, AT4G05060, AT4G21450, AT5G47180, MAMI
  Oryza sativa japonica (Japanese rice): 4326527, 4330129, 4336509, 4338598, 4343585, 4344640, 4344689, 4344695, 4349306, 9270104
